Metabolic basis of neutrophil dysfunction and neutropenia in GSD-Ib
Insights into Neutrophil Dysfunction in Inherited Metabolic Disorders. Anja Wolf, et al. J Innate Immun. 2026;18(1). PMC13282112, F2

Metabolic basis of neutrophil dysfunction and neutropenia in GSD-Ib. Deficiency of G6P transporter 1 disrupts import of both G6P and 1,5-AG6P in the ER. Accumulation of 1,5-AG6P in the cytosol inhibits HK, thereby reducing glycolytic flux and activity of the oxPPP. Attenuated NADPH production limits NOX2-dependent ROS generation, while reduced glycolytic intermediates restrict UDP-sugar synthesis, impairing ER protein glycosylation and inducing ER stress. The toxic accumulation of 1,5-AG6P, together with decreased metabolic activity and energy production, leads to neutrophil dysfunction, such as impaired NET formation, chemotaxis, and phagocytosis, and ultimately results in neutropenia. Figure created with BioRender (BioRender.com). NOX2, NADPH oxidase complex 2; oxPPP, oxidative pentose phosphate pathway
